Transport (part 6 of 10)

ModelSEED model template for human. Each reaction is followed by the functional roles that bring it into a model.

H2O [inside] + ATP [inside] + gramicidin B [outside] => ADP [inside] + Phosphate [inside] + H+ [inside] + gramicidin B [inside] (rxn18629; gapfilling)
H2O [inside] + ATP [inside] + gramicidin C [outside] => ADP [inside] + Phosphate [inside] + H+ [inside] + gramicidin C [inside] (rxn18630; gapfilling)
H2O [inside] + ATP [inside] + aeruginosin B [outside] => ADP [inside] + Phosphate [inside] + H+ [inside] + aeruginosin B [inside] (rxn18631; gapfilling)
H2O [inside] + ATP [inside] + gly-pro [outside] => ADP [inside] + Phosphate [inside] + H+ [inside] + gly-pro [inside] (rxn18632; gapfilling)
H2O [inside] + ATP [inside] + Angiotonin [outside] => ADP [inside] + Phosphate [inside] + H+ [inside] + Angiotonin [inside] (rxn18633; gapfilling)
H2O [inside] + ATP [inside] + Angiotensin (1-7) [outside] => ADP [inside] + Phosphate [inside] + H+ [inside] + Angiotensin (1-7) [inside] (rxn18634; gapfilling)
H2O [inside] + ATP [inside] + L-balenine [outside] => ADP [inside] + Phosphate [inside] + H+ [inside] + L-balenine [inside] (rxn18636; gapfilling)
H2O [inside] + ATP [inside] + D-Alanyl-(R)-lactate [outside] => ADP [inside] + Phosphate [inside] + H+ [inside] + D-Alanyl-(R)-lactate [inside] (rxn18637; gapfilling)
H2O [inside] + ATP [inside] + D-Alanyl-D-serine [outside] => ADP [inside] + Phosphate [inside] + H+ [inside] + D-Alanyl-D-serine [inside] (rxn18638; gapfilling)
H2O [inside] + ATP [inside] + Glycyl-leucine [outside] => ADP [inside] + Phosphate [inside] + H+ [inside] + Glycyl-leucine [inside] (rxn18639; gapfilling)
H2O [inside] + ATP [inside] + L-Serylglycine [outside] => ADP [inside] + Phosphate [inside] + H+ [inside] + L-Serylglycine [inside] (rxn18640; gapfilling)
H2O [inside] + ATP [inside] + Angiotensin I [outside] => ADP [inside] + Phosphate [inside] + H+ [inside] + Angiotensin I [inside] (rxn18641; gapfilling)
H2O [inside] + ATP [inside] + Glu-Glu [outside] => ADP [inside] + Phosphate [inside] + H+ [inside] + Glu-Glu [inside] (rxn18642; gapfilling)
H2O [inside] + ATP [inside] + beta-homovaline-beta-homoalanine-beta-homoleucine [outside] => ADP [inside] + Phosphate [inside] + H+ [inside] + beta-homovaline-beta-homoalanine-beta-homoleucine [inside] (rxn18643; gapfilling)
H2O [inside] + ATP [inside] + beta-homoalanine-beta-homoleucine [outside] => ADP [inside] + Phosphate [inside] + H+ [inside] + beta-homoalanine-beta-homoleucine [inside] (rxn18644; gapfilling)
H2O [inside] + ATP [inside] + N-Acetyl-D-glucosaminyl-N-acetylmuramoyl-L-Ala-D-glutamyl-6-carboxy- L-lysyl-D-alanine [outside] => ADP [inside] + Phosphate [inside] + H+ [inside] + N-Acetyl-D-glucosaminyl-N-acetylmuramoyl-L-Ala-D-glutamyl-6-carboxy- L-lysyl-D-alanine [inside] (rxn18645; gapfilling)
H2O [inside] + ATP [inside] + N-Acetyl-D-glucosaminyl-N-acetylmuramoyl-L-Ala-D-glutamyl-6-carboxy- L-lysine [outside] => ADP [inside] + Phosphate [inside] + H+ [inside] + N-Acetyl-D-glucosaminyl-N-acetylmuramoyl-L-Ala-D-glutamyl-6-carboxy- L-lysine [inside] (rxn18646; gapfilling)
H2O [inside] + ATP [inside] + met-ala [outside] => ADP [inside] + Phosphate [inside] + H+ [inside] + met-ala [inside] (rxn18647; gapfilling)
H2O [inside] + ATP [inside] + gly-asn [outside] => ADP [inside] + Phosphate [inside] + H+ [inside] + gly-asn [inside] (rxn18648; gapfilling)
H2O [inside] + ATP [inside] + ala-thr [outside] => ADP [inside] + Phosphate [inside] + H+ [inside] + ala-thr [inside] (rxn18649; gapfilling)
H2O [inside] + ATP [inside] + Thiostrepton [outside] => ADP [inside] + Phosphate [inside] + H+ [inside] + Thiostrepton [inside] (rxn18650; gapfilling)
H2O [inside] + ATP [inside] + Kyotorphin [outside] => ADP [inside] + Phosphate [inside] + H+ [inside] + Kyotorphin [inside] (rxn18651; gapfilling)
H2O [inside] + ATP [inside] + gamma-L-Glutamyl-L-cysteinyl-beta-alanine [outside] => ADP [inside] + Phosphate [inside] + H+ [inside] + gamma-L-Glutamyl-L-cysteinyl-beta-alanine [inside] (rxn18652; gapfilling)
H2O [inside] + ATP [inside] + gly-glu [outside] => ADP [inside] + Phosphate [inside] + H+ [inside] + gly-glu [inside] (rxn18653; gapfilling)
H2O [inside] + ATP [inside] + Anserine [outside] => ADP [inside] + Phosphate [inside] + H+ [inside] + Anserine [inside] (rxn18654; gapfilling)
H2O [inside] + ATP [inside] + L-Ala-gamma-D-Glu-DAP-D-Ala [outside] => ADP [inside] + Phosphate [inside] + H+ [inside] + L-Ala-gamma-D-Glu-DAP-D-Ala [inside] (rxn18655; gapfilling)
H2O [inside] + ATP [inside] + L-alanine-L-glutamate [outside] => ADP [inside] + Phosphate [inside] + H+ [inside] + L-alanine-L-glutamate [inside] (rxn18656; gapfilling)
H2O [inside] + ATP [inside] + L-alanine-D-glutamate [outside] => ADP [inside] + Phosphate [inside] + H+ [inside] + L-alanine-D-glutamate [inside] (rxn18657; gapfilling)
H2O [inside] + ATP [inside] + Glycylglycine [outside] => ADP [inside] + Phosphate [inside] + H+ [inside] + Glycylglycine [inside] (rxn18659; gapfilling)
H2O [inside] + ATP [inside] + L-Ala-D-Glu-meso-A2pm [outside] => ADP [inside] + Phosphate [inside] + H+ [inside] + L-Ala-D-Glu-meso-A2pm [inside] (rxn18660; gapfilling)
H2O [inside] + ATP [inside] + Leucyl-leucine [outside] => ADP [inside] + Phosphate [inside] + H+ [inside] + Leucyl-leucine [inside] (rxn18661; gapfilling)
H2O [inside] + ATP [inside] + Viomycin [outside] => ADP [inside] + Phosphate [inside] + H+ [inside] + Viomycin [inside] (rxn18662; gapfilling)
H2O [inside] + ATP [inside] + Ni2+ [outside] => ADP [inside] + Phosphate [inside] + H+ [inside] + Ni2+ [inside] (rxn18663; gapfilling)
H2O [inside] + ATP [inside] + Polyamines [outside] <=> ADP [inside] + Phosphate [inside] + H+ [inside] + Polyamines [inside] (rxn18664; gapfilling)
H2O [inside] + ATP [inside] + N1,N12-Diacetylspermine [outside] => ADP [inside] + Phosphate [inside] + H+ [inside] + N1,N12-Diacetylspermine [inside] (rxn18665; gapfilling)
H2O [inside] + ATP [inside] + Thermospermine [outside] => ADP [inside] + Phosphate [inside] + H+ [inside] + Thermospermine [inside] (rxn18666; gapfilling)
H2O [inside] + ATP [inside] + N1-aminopropylagmatine [outside] => ADP [inside] + Phosphate [inside] + H+ [inside] + N1-aminopropylagmatine [inside] (rxn18667; gapfilling)
H2O [inside] + ATP [inside] + N-(3-aminopropyl)-N'-(3-((3-aminopropyl)amino)propyl)-1,3-propanediamine [outside] => ADP [inside] + Phosphate [inside] + H+ [inside] + N-(3-aminopropyl)-N'-(3-((3-aminopropyl)amino)propyl)-1,3-propanediamine [inside] (rxn18668; gapfilling)
H2O [inside] + ATP [inside] + Quaternary-Amines [outside] <=> ADP [inside] + Phosphate [inside] + H+ [inside] + Quaternary-Amines [inside] (rxn18669; gapfilling)
H2O [inside] + ATP [inside] + Vitamins-B12 [outside] <=> ADP [inside] + Phosphate [inside] + H+ [inside] + Vitamins-B12 [inside] (rxn18670; gapfilling)
H2O [inside] + ATP [inside] + 5-methoxybenzimidazolylcobamide [outside] => ADP [inside] + Phosphate [inside] + H+ [inside] + 5-methoxybenzimidazolylcobamide [inside] (rxn18672; gapfilling)
H2O [inside] + ATP [inside] + Dicopac [outside] => ADP [inside] + Phosphate [inside] + H+ [inside] + Dicopac [inside] (rxn18674; gapfilling)
H2O [inside] + ATP [inside] + Methylcobalamin [outside] => ADP [inside] + Phosphate [inside] + H+ [inside] + Methylcobalamin [inside] (rxn18675; gapfilling)
H2O [inside] + ATP [inside] + hydroxycobalamin [outside] => ADP [inside] + Phosphate [inside] + H+ [inside] + hydroxycobalamin [inside] (rxn18676; gapfilling)
H2O [inside] + ATP [inside] + Fe-siderophores [outside] <=> ADP [inside] + Phosphate [inside] + H+ [inside] + Fe-siderophores [inside] (rxn18677; gapfilling)
H2O [inside] + ATP [inside] + Guanine [outside] => ADP [inside] + Phosphate [inside] + H+ [inside] + Guanine [inside] (rxn18678; gapfilling)
H2O [inside] + ATP [inside] + CAPSULAR-POLYSACCHARIDES [inside] <=> ADP [inside] + Phosphate [inside] + H+ [inside] + CAPSULAR-POLYSACCHARIDES [outside] (rxn18679; gapfilling)
H2O [inside] + ATP [inside] + KDO-lipid A [inside] => ADP [inside] + Phosphate [inside] + H+ [inside] + KDO-lipid A [outside] (rxn18681; gapfilling)
H2O [inside] + ATP [inside] + Glcp-alpha-octyl [inside] => ADP [inside] + Phosphate [inside] + H+ [inside] + Glcp-alpha-octyl [outside] (rxn18682; gapfilling)
H2O [inside] + ATP [inside] + Galf-beta-1,6-Glcp-alpha-octyl [inside] => ADP [inside] + Phosphate [inside] + H+ [inside] + Galf-beta-1,6-Glcp-alpha-octyl [outside] (rxn18683; gapfilling)
H2O [inside] + ATP [inside] + Manp-alpha-octyl [inside] => ADP [inside] + Phosphate [inside] + H+ [inside] + Manp-alpha-octyl [outside] (rxn18684; gapfilling)
H2O [inside] + ATP [inside] + Galp-alpha-octyl [inside] => ADP [inside] + Phosphate [inside] + H+ [inside] + Galp-alpha-octyl [outside] (rxn18685; gapfilling)
H2O [inside] + ATP [inside] + GlcNAcp-alpha-octyl [inside] => ADP [inside] + Phosphate [inside] + H+ [inside] + GlcNAcp-alpha-octyl [outside] (rxn18686; gapfilling)
H2O [inside] + ATP [inside] + Diphosphoryl hexaacyl lipid A [inside] => ADP [inside] + Phosphate [inside] + H+ [inside] + Diphosphoryl hexaacyl lipid A [outside] (rxn18687; gapfilling)
H2O [inside] + ATP [inside] + Teichoic-Acid [inside] <=> ADP [inside] + Phosphate [inside] + H+ [inside] + Teichoic-Acid [outside] (rxn18688; gapfilling)
H2O [inside] + ATP [inside] + prenyl-P-P-GlcNAc-ManNAc-P-Gro [inside] => ADP [inside] + Phosphate [inside] + H+ [inside] + prenyl-P-P-GlcNAc-ManNAc-P-Gro [outside] (rxn18689; gapfilling)
H2O [inside] + ATP [inside] + Beta-D-Glucans [inside] <=> ADP [inside] + Phosphate [inside] + H+ [inside] + Beta-D-Glucans [outside] (rxn18690; gapfilling)
H2O [inside] + ATP [inside] + beta-Cellobiose [inside] => ADP [inside] + Phosphate [inside] + H+ [inside] + beta-Cellobiose [outside] (rxn18691; gapfilling)
H2O [inside] + ATP [inside] + Cellopentaose [inside] => ADP [inside] + Phosphate [inside] + H+ [inside] + Cellopentaose [outside] (rxn18694; gapfilling)
H2O [inside] + ATP [inside] + Cellohexaose [inside] => ADP [inside] + Phosphate [inside] + H+ [inside] + Cellohexaose [outside] (rxn18695; gapfilling)
H2O [inside] + ATP [inside] + Peptides [inside] <=> ADP [inside] + Phosphate [inside] + H+ [inside] + Peptides [outside] (rxn18696; gapfilling)
H2O [inside] + ATP [inside] + Xenobiotic [inside] <=> ADP [inside] + Phosphate [inside] + H+ [inside] + Xenobiotic [outside] (rxn18697; gapfilling)
H2O [inside] + ATP [inside] + 6-Aminopenicillanate [inside] => ADP [inside] + Phosphate [inside] + H+ [inside] + 6-Aminopenicillanate [outside] (rxn18698; gapfilling)
H2O [inside] + ATP [inside] + Cephalosporin C [inside] => ADP [inside] + Phosphate [inside] + H+ [inside] + Cephalosporin C [outside] (rxn18699; gapfilling)
H2O [inside] + ATP [inside] + Rifamycin [inside] => ADP [inside] + Phosphate [inside] + H+ [inside] + Rifamycin [outside] (rxn18701; gapfilling)
H2O [inside] + ATP [inside] + Gramicidin S [inside] => ADP [inside] + Phosphate [inside] + H+ [inside] + Gramicidin S [outside] (rxn18702; gapfilling)
H2O [inside] + ATP [inside] + destruxin B [inside] => ADP [inside] + Phosphate [inside] + H+ [inside] + destruxin B [outside] (rxn18703; gapfilling)
H2O [inside] + ATP [inside] + Concanamycin A [inside] => ADP [inside] + Phosphate [inside] + H+ [inside] + Concanamycin A [outside] (rxn18704; gapfilling)
H2O [inside] + ATP [inside] + bafilomycin A1 [inside] => ADP [inside] + Phosphate [inside] + H+ [inside] + bafilomycin A1 [outside] (rxn18705; gapfilling)
H2O [inside] + ATP [inside] + Vancomycin [inside] => ADP [inside] + Phosphate [inside] + H+ [inside] + Vancomycin [outside] (rxn18706; gapfilling)
H2O [inside] + ATP [inside] + Teicoplanin [inside] => ADP [inside] + Phosphate [inside] + H+ [inside] + Teicoplanin [outside] (rxn18707; gapfilling)
H2O [inside] + ATP [inside] + Ceftriaxone [inside] => ADP [inside] + Phosphate [inside] + H+ [inside] + Ceftriaxone [outside] (rxn18708; gapfilling)
H2O [inside] + ATP [inside] + nisin [inside] => ADP [inside] + Phosphate [inside] + H+ [inside] + nisin [outside] (rxn18709; gapfilling)
H2O [inside] + ATP [inside] + enterocin [inside] => ADP [inside] + Phosphate [inside] + H+ [inside] + enterocin [outside] (rxn18710; gapfilling)
H2O [inside] + ATP [inside] + streptothricin F acid [inside] => ADP [inside] + Phosphate [inside] + H+ [inside] + streptothricin F acid [outside] (rxn18711; gapfilling)
H2O [inside] + ATP [inside] + streptothricin D [inside] => ADP [inside] + Phosphate [inside] + H+ [inside] + streptothricin D [outside] (rxn18712; gapfilling)
H2O [inside] + ATP [inside] + streptothricin D acid [inside] => ADP [inside] + Phosphate [inside] + H+ [inside] + streptothricin D acid [outside] (rxn18713; gapfilling)
H2O [inside] + ATP [inside] + Ciprofloxacin [inside] => ADP [inside] + Phosphate [inside] + H+ [inside] + Ciprofloxacin [outside] (rxn18714; gapfilling)
H2O [inside] + ATP [inside] + Jadomycin B [inside] => ADP [inside] + Phosphate [inside] + H+ [inside] + Jadomycin B [outside] (rxn18715; gapfilling)
H2O [inside] + ATP [inside] + Jadomycin A [inside] => ADP [inside] + Phosphate [inside] + H+ [inside] + Jadomycin A [outside] (rxn18716; gapfilling)
H2O [inside] + ATP [inside] + gaudimycin A [inside] => ADP [inside] + Phosphate [inside] + H+ [inside] + gaudimycin A [outside] (rxn18717; gapfilling)
H2O [inside] + ATP [inside] + gaudimycin B [inside] => ADP [inside] + Phosphate [inside] + H+ [inside] + gaudimycin B [outside] (rxn18718; gapfilling)
H2O [inside] + ATP [inside] + oviedomycin [inside] => ADP [inside] + Phosphate [inside] + H+ [inside] + oviedomycin [outside] (rxn18719; gapfilling)
H2O [inside] + ATP [inside] + Kinamycin D [inside] => ADP [inside] + Phosphate [inside] + H+ [inside] + Kinamycin D [outside] (rxn18720; gapfilling)
H2O [inside] + ATP [inside] + PD116740 [inside] => ADP [inside] + Phosphate [inside] + H+ [inside] + PD116740 [outside] (rxn18721; gapfilling)
H2O [inside] + ATP [inside] + UWM6 [inside] => ADP [inside] + Phosphate [inside] + H+ [inside] + UWM6 [outside] (rxn18722; gapfilling)
H2O [inside] + ATP [inside] + 2,3-Dehydro-UWM6 [inside] => ADP [inside] + Phosphate [inside] + H+ [inside] + 2,3-Dehydro-UWM6 [outside] (rxn18723; gapfilling)
H2O [inside] + ATP [inside] + 8-methyltetraphene-1,5,6,11,12-pentol [inside] => ADP [inside] + Phosphate [inside] + H+ [inside] + 8-methyltetraphene-1,5,6,11,12-pentol [outside] (rxn18724; gapfilling)
H2O [inside] + ATP [inside] + Dehydrorabelomycin [inside] => ADP [inside] + Phosphate [inside] + H+ [inside] + Dehydrorabelomycin [outside] (rxn18725; gapfilling)
H2O [inside] + ATP [inside] + Rabelomycin [inside] => ADP [inside] + Phosphate [inside] + H+ [inside] + Rabelomycin [outside] (rxn18726; gapfilling)
H2O [inside] + ATP [inside] + (3R,12betaS)-3,7,8-trihydroxy-3-methyl-4,12beta-dihydro-2H-tetraphene-1,6-dione [inside] => ADP [inside] + Phosphate [inside] + H+ [inside] + (3R,12betaS)-3,7,8-trihydroxy-3-methyl-4,12beta-dihydro-2H-tetraphene-1,6-dione [outside] (rxn18727; gapfilling)
H2O [inside] + ATP [inside] + 3-(2-formyl-6-hydroxy-4-methylphenyl)-8-hydroxy-1,4-dioxonaphthalene-2-carboxylate [inside] => ADP [inside] + Phosphate [inside] + H+ [inside] + 3-(2-formyl-6-hydroxy-4-methylphenyl)-8-hydroxy-1,4-dioxonaphthalene-2-carboxylate [outside] (rxn18728; gapfilling)
H2O [inside] + ATP [inside] + Megalomicin A [inside] => ADP [inside] + Phosphate [inside] + H+ [inside] + Megalomicin A [outside] (rxn18732; gapfilling)
H2O [inside] + ATP [inside] + megalomicin C [inside] => ADP [inside] + Phosphate [inside] + H+ [inside] + megalomicin C [outside] (rxn18733; gapfilling)
H2O [inside] + ATP [inside] + (1R)-1,2,10,10a-tetrahydrophenazine-1-carboxylate [inside] => ADP [inside] + Phosphate [inside] + H+ [inside] + (1R)-1,2,10,10a-tetrahydrophenazine-1-carboxylate [outside] (rxn18734; gapfilling)
H2O [inside] + ATP [inside] + (1R,6R)-1,2,5,5a,6,7-hexahydrophenazine-1,6-dicarboxylate [inside] => ADP [inside] + Phosphate [inside] + H+ [inside] + (1R,6R)-1,2,5,5a,6,7-hexahydrophenazine-1,6-dicarboxylate [outside] (rxn18735; gapfilling)
H2O [inside] + ATP [inside] + 7-deazaadenosine-7-carboxamide [inside] => ADP [inside] + Phosphate [inside] + H+ [inside] + 7-deazaadenosine-7-carboxamide [outside] (rxn18736; gapfilling)
H2O [inside] + ATP [inside] + 7-deazaadenosine [inside] => ADP [inside] + Phosphate [inside] + H+ [inside] + 7-deazaadenosine [outside] (rxn18737; gapfilling)
H2O [inside] + ATP [inside] + cadeguomycin [inside] => ADP [inside] + Phosphate [inside] + H+ [inside] + cadeguomycin [outside] (rxn18738; gapfilling)
H2O [inside] + ATP [inside] + ahygroscopin-B [inside] => ADP [inside] + Phosphate [inside] + H+ [inside] + ahygroscopin-B [outside] (rxn18739; gapfilling)
H2O [inside] + ATP [inside] + FR-008-III [inside] => ADP [inside] + Phosphate [inside] + H+ [inside] + FR-008-III [outside] (rxn18740; gapfilling)
H2O [inside] + ATP [inside] + Bleomycin A2 [inside] => ADP [inside] + Phosphate [inside] + H+ [inside] + Bleomycin A2 [outside] (rxn18741; gapfilling)
H2O [inside] + ATP [inside] + Bleomycin B2 [inside] => ADP [inside] + Phosphate [inside] + H+ [inside] + Bleomycin B2 [outside] (rxn18742; gapfilling)
H2O [inside] + ATP [inside] + Aureothin [inside] => ADP [inside] + Phosphate [inside] + H+ [inside] + Aureothin [outside] (rxn18743; gapfilling)
H2O [inside] + ATP [inside] + avilamycin A [inside] => ADP [inside] + Phosphate [inside] + H+ [inside] + avilamycin A [outside] (rxn18744; gapfilling)
H2O [inside] + ATP [inside] + colistin B [inside] => ADP [inside] + Phosphate [inside] + H+ [inside] + colistin B [outside] (rxn18745; gapfilling)
H2O [inside] + ATP [inside] + Thiostrepton [inside] => ADP [inside] + Phosphate [inside] + H+ [inside] + Thiostrepton [outside] (rxn18746; gapfilling)
H2O [inside] + ATP [inside] + PA 132 [inside] => ADP [inside] + Phosphate [inside] + H+ [inside] + PA 132 [outside] (rxn18747; gapfilling)
H2O [inside] + ATP [inside] + pentalenolactone D [inside] => ADP [inside] + Phosphate [inside] + H+ [inside] + pentalenolactone D [outside] (rxn18748; gapfilling)
H2O [inside] + ATP [inside] + pentalenolactone F [inside] => ADP [inside] + Phosphate [inside] + H+ [inside] + pentalenolactone F [outside] (rxn18749; gapfilling)
H2O [inside] + ATP [inside] + neopentalenolactone D [inside] => ADP [inside] + Phosphate [inside] + H+ [inside] + neopentalenolactone D [outside] (rxn18750; gapfilling)
H2O [inside] + ATP [inside] + neopentalenolactone F [inside] => ADP [inside] + Phosphate [inside] + H+ [inside] + neopentalenolactone F [outside] (rxn18751; gapfilling)
H2O [inside] + ATP [inside] + pentalenolactone E [inside] => ADP [inside] + Phosphate [inside] + H+ [inside] + pentalenolactone E [outside] (rxn18752; gapfilling)
H2O [inside] + ATP [inside] + neopentalenolactone E [inside] => ADP [inside] + Phosphate [inside] + H+ [inside] + neopentalenolactone E [outside] (rxn18753; gapfilling)
H2O [inside] + ATP [inside] + neopentalenolactone [inside] => ADP [inside] + Phosphate [inside] + H+ [inside] + neopentalenolactone [outside] (rxn18754; gapfilling)
H2O [inside] + ATP [inside] + Abomacetin [inside] => ADP [inside] + Phosphate [inside] + H+ [inside] + Abomacetin [outside] (rxn18755; gapfilling)
H2O [inside] + ATP [inside] + Erythromycin B [inside] => ADP [inside] + Phosphate [inside] + H+ [inside] + Erythromycin B [outside] (rxn18756; gapfilling)
H2O [inside] + ATP [inside] + Erythromycin D [inside] => ADP [inside] + Phosphate [inside] + H+ [inside] + Erythromycin D [outside] (rxn18757; gapfilling)
H2O [inside] + ATP [inside] + Erythromycin E [inside] => ADP [inside] + Phosphate [inside] + H+ [inside] + Erythromycin E [outside] (rxn18758; gapfilling)
H2O [inside] + ATP [inside] + Azithromycin [inside] => ADP [inside] + Phosphate [inside] + H+ [inside] + Azithromycin [outside] (rxn18759; gapfilling)
H2O [inside] + ATP [inside] + Clarithromycin [inside] => ADP [inside] + Phosphate [inside] + H+ [inside] + Clarithromycin [outside] (rxn18760; gapfilling)
H2O [inside] + ATP [inside] + Roxithromycin [inside] => ADP [inside] + Phosphate [inside] + H+ [inside] + Roxithromycin [outside] (rxn18761; gapfilling)
H2O [inside] + ATP [inside] + Mycinamicin III [inside] => ADP [inside] + Phosphate [inside] + H+ [inside] + Mycinamicin III [outside] (rxn18762; gapfilling)
H2O [inside] + ATP [inside] + Mycinamicin IV [inside] => ADP [inside] + Phosphate [inside] + H+ [inside] + Mycinamicin IV [outside] (rxn18763; gapfilling)
H2O [inside] + ATP [inside] + Mycinamicin II [inside] => ADP [inside] + Phosphate [inside] + H+ [inside] + Mycinamicin II [outside] (rxn18764; gapfilling)
H2O [inside] + ATP [inside] + Mycinamicin VI [inside] => ADP [inside] + Phosphate [inside] + H+ [inside] + Mycinamicin VI [outside] (rxn18765; gapfilling)
H2O [inside] + ATP [inside] + Mycinamicin V [inside] => ADP [inside] + Phosphate [inside] + H+ [inside] + Mycinamicin V [outside] (rxn18766; gapfilling)
H2O [inside] + ATP [inside] + L-Oleandrosyl-oleandolide [inside] => ADP [inside] + Phosphate [inside] + H+ [inside] + L-Oleandrosyl-oleandolide [outside] (rxn18767; gapfilling)
H2O [inside] + ATP [inside] + L-Olivosyl-oleandolide [inside] => ADP [inside] + Phosphate [inside] + H+ [inside] + L-Olivosyl-oleandolide [outside] (rxn18768; gapfilling)
H2O [inside] + ATP [inside] + Oleandolide [inside] => ADP [inside] + Phosphate [inside] + H+ [inside] + Oleandolide [outside] (rxn18769; gapfilling)
H2O [inside] + ATP [inside] + YC-17 [inside] => ADP [inside] + Phosphate [inside] + H+ [inside] + YC-17 [outside] (rxn18770; gapfilling)
H2O [inside] + ATP [inside] + 10-Deoxymethynolide [inside] => ADP [inside] + Phosphate [inside] + H+ [inside] + 10-Deoxymethynolide [outside] (rxn18771; gapfilling)
H2O [inside] + ATP [inside] + Methymycin [inside] => ADP [inside] + Phosphate [inside] + H+ [inside] + Methymycin [outside] (rxn18772; gapfilling)
H2O [inside] + ATP [inside] + Neomethymycin [inside] => ADP [inside] + Phosphate [inside] + H+ [inside] + Neomethymycin [outside] (rxn18773; gapfilling)
H2O [inside] + ATP [inside] + Narbomycin [inside] => ADP [inside] + Phosphate [inside] + H+ [inside] + Narbomycin [outside] (rxn18774; gapfilling)
H2O [inside] + ATP [inside] + Pikromycin [inside] => ADP [inside] + Phosphate [inside] + H+ [inside] + Pikromycin [outside] (rxn18775; gapfilling)
H2O [inside] + ATP [inside] + 3-O-Mycarosylerythronolide B [inside] => ADP [inside] + Phosphate [inside] + H+ [inside] + 3-O-Mycarosylerythronolide B [outside] (rxn18776; gapfilling)
H2O [inside] + ATP [inside] + Clindamycin [inside] => ADP [inside] + Phosphate [inside] + H+ [inside] + Clindamycin [outside] (rxn18777; gapfilling)
H2O [inside] + ATP [inside] + lincomycin A [inside] => ADP [inside] + Phosphate [inside] + H+ [inside] + lincomycin A [outside] (rxn18778; gapfilling)
H2O [inside] + ATP [inside] + N-demethyllincomycin [inside] => ADP [inside] + Phosphate [inside] + H+ [inside] + N-demethyllincomycin [outside] (rxn18779; gapfilling)
H2O [inside] + ATP [inside] + lincomycin B [inside] => ADP [inside] + Phosphate [inside] + H+ [inside] + lincomycin B [outside] (rxn18780; gapfilling)
H2O [inside] + ATP [inside] + 8,8a-Deoxyoleandolide [inside] => ADP [inside] + Phosphate [inside] + H+ [inside] + 8,8a-Deoxyoleandolide [outside] (rxn18781; gapfilling)
H2O [inside] + ATP [inside] + glucosyl-oleandomycin [inside] => ADP [inside] + Phosphate [inside] + H+ [inside] + glucosyl-oleandomycin [outside] (rxn18782; gapfilling)
H2O [inside] + ATP [inside] + carbomycin [inside] => ADP [inside] + Phosphate [inside] + H+ [inside] + carbomycin [outside] (rxn18783; gapfilling)
H2O [inside] + ATP [inside] + Erythromycin C [inside] => ADP [inside] + Phosphate [inside] + H+ [inside] + Erythromycin C [outside] (rxn18784; gapfilling)
H2O [inside] + ATP [inside] + Plicamycin [inside] => ADP [inside] + Phosphate [inside] + H+ [inside] + Plicamycin [outside] (rxn18785; gapfilling)
H2O [inside] + ATP [inside] + Daunomycin [inside] => ADP [inside] + Phosphate [inside] + H+ [inside] + Daunomycin [outside] (rxn18786; gapfilling)
H2O [inside] + ATP [inside] + Adriamycin [inside] => ADP [inside] + Phosphate [inside] + H+ [inside] + Adriamycin [outside] (rxn18789; gapfilling)
H2O [inside] + ATP [inside] + Spiramycin [inside] => ADP [inside] + Phosphate [inside] + H+ [inside] + Spiramycin [outside] (rxn18790; gapfilling)
H2O [inside] + ATP [inside] + Neamine [inside] => ADP [inside] + Phosphate [inside] + H+ [inside] + Neamine [outside] (rxn18791; gapfilling)
H2O [inside] + ATP [inside] + Butirosin A [inside] => ADP [inside] + Phosphate [inside] + H+ [inside] + Butirosin A [outside] (rxn18794; gapfilling)
H2O [inside] + ATP [inside] + Neomycin C [inside] => ADP [inside] + Phosphate [inside] + H+ [inside] + Neomycin C [outside] (rxn18795; gapfilling)
H2O [inside] + ATP [inside] + Neomycin B [inside] => ADP [inside] + Phosphate [inside] + H+ [inside] + Neomycin B [outside] (rxn18796; gapfilling)
H2O [inside] + ATP [inside] + Vistamycin [inside] => ADP [inside] + Phosphate [inside] + H+ [inside] + Vistamycin [outside] (rxn18797; gapfilling)
H2O [inside] + ATP [inside] + 6-O-Glc-paromamine [inside] => ADP [inside] + Phosphate [inside] + H+ [inside] + 6-O-Glc-paromamine [outside] (rxn18798; gapfilling)
H2O [inside] + ATP [inside] + Tobramycin [inside] => ADP [inside] + Phosphate [inside] + H+ [inside] + Tobramycin [outside] (rxn18799; gapfilling)
H2O [inside] + ATP [inside] + Apramycin [inside] => ADP [inside] + Phosphate [inside] + H+ [inside] + Apramycin [outside] (rxn18800; gapfilling)
H2O [inside] + ATP [inside] + Nebramycin factor 5' [inside] => ADP [inside] + Phosphate [inside] + H+ [inside] + Nebramycin factor 5' [outside] (rxn18801; gapfilling)
H2O [inside] + ATP [inside] + Nebramycin factor 4 [inside] => ADP [inside] + Phosphate [inside] + H+ [inside] + Nebramycin factor 4 [outside] (rxn18802; gapfilling)
H2O [inside] + ATP [inside] + dibekacin [inside] => ADP [inside] + Phosphate [inside] + H+ [inside] + dibekacin [outside] (rxn18804; gapfilling)
H2O [inside] + ATP [inside] + arbekacin [inside] => ADP [inside] + Phosphate [inside] + H+ [inside] + arbekacin [outside] (rxn18805; gapfilling)
H2O [inside] + ATP [inside] + 6'''-Deamino-6'''-hydroxyneomycin C [inside] => ADP [inside] + Phosphate [inside] + H+ [inside] + 6'''-Deamino-6'''-hydroxyneomycin C [outside] (rxn18806; gapfilling)
H2O [inside] + ATP [inside] + 6'''-Deamino-6'''-dehydro-6'''-oxoneomycin C [inside] => ADP [inside] + Phosphate [inside] + H+ [inside] + 6'''-Deamino-6'''-dehydro-6'''-oxoneomycin C [outside] (rxn18807; gapfilling)
H2O [inside] + ATP [inside] + 2'''-N-Acetyl-6'''-deamino-6'''-hydroxyneomycin C [inside] => ADP [inside] + Phosphate [inside] + H+ [inside] + 2'''-N-Acetyl-6'''-deamino-6'''-hydroxyneomycin C [outside] (rxn18808; gapfilling)
H2O [inside] + ATP [inside] + Lividomycin A [inside] => ADP [inside] + Phosphate [inside] + H+ [inside] + Lividomycin A [outside] (rxn18809; gapfilling)
H2O [inside] + ATP [inside] + Lividomycin B [inside] => ADP [inside] + Phosphate [inside] + H+ [inside] + Lividomycin B [outside] (rxn18810; gapfilling)
H2O [inside] + ATP [inside] + Neomycin F [inside] => ADP [inside] + Phosphate [inside] + H+ [inside] + Neomycin F [outside] (rxn18811; gapfilling)
H2O [inside] + ATP [inside] + 5''-Phosphoribostamycin [inside] => ADP [inside] + Phosphate [inside] + H+ [inside] + 5''-Phosphoribostamycin [outside] (rxn18812; gapfilling)
H2O [inside] + ATP [inside] + Ribosylparomamine [inside] => ADP [inside] + Phosphate [inside] + H+ [inside] + Ribosylparomamine [outside] (rxn18813; gapfilling)
H2O [inside] + ATP [inside] + 2'''-acetyl-6'''-hydroxyparomomycin [inside] => ADP [inside] + Phosphate [inside] + H+ [inside] + 2'''-acetyl-6'''-hydroxyparomomycin [outside] (rxn18814; gapfilling)
H2O [inside] + ATP [inside] + 6'''-hydroxyparomomycin [inside] => ADP [inside] + Phosphate [inside] + H+ [inside] + 6'''-hydroxyparomomycin [outside] (rxn18815; gapfilling)
H2O [inside] + ATP [inside] + 6'''-oxoparomomycin [inside] => ADP [inside] + Phosphate [inside] + H+ [inside] + 6'''-oxoparomomycin [outside] (rxn18816; gapfilling)
H2O [inside] + ATP [inside] + 5''-phosphoribosylparomamine [inside] => ADP [inside] + Phosphate [inside] + H+ [inside] + 5''-phosphoribosylparomamine [outside] (rxn18817; gapfilling)
H2O [inside] + ATP [inside] + gamma-L-Glutamyl-butirosin B [inside] => ADP [inside] + Phosphate [inside] + H+ [inside] + gamma-L-Glutamyl-butirosin B [outside] (rxn18818; gapfilling)
H2O [inside] + ATP [inside] + Butirosin B [inside] => ADP [inside] + Phosphate [inside] + H+ [inside] + Butirosin B [outside] (rxn18819; gapfilling)
H2O [inside] + ATP [inside] + Xylostasin [inside] => ADP [inside] + Phosphate [inside] + H+ [inside] + Xylostasin [outside] (rxn18820; gapfilling)
H2O [inside] + ATP [inside] + Amikacin [inside] => ADP [inside] + Phosphate [inside] + H+ [inside] + Amikacin [outside] (rxn18821; gapfilling)
H2O [inside] + ATP [inside] + Gentamicin A [inside] => ADP [inside] + Phosphate [inside] + H+ [inside] + Gentamicin A [outside] (rxn18822; gapfilling)
H2O [inside] + ATP [inside] + Gentamicin A2 [inside] => ADP [inside] + Phosphate [inside] + H+ [inside] + Gentamicin A2 [outside] (rxn18823; gapfilling)
H2O [inside] + ATP [inside] + gentamicin A2e [inside] => ADP [inside] + Phosphate [inside] + H+ [inside] + gentamicin A2e [outside] (rxn18824; gapfilling)
H2O [inside] + ATP [inside] + G418 [inside] => ADP [inside] + Phosphate [inside] + H+ [inside] + G418 [outside] (rxn18825; gapfilling)
H2O [inside] + ATP [inside] + JI-20B [inside] => ADP [inside] + Phosphate [inside] + H+ [inside] + JI-20B [outside] (rxn18826; gapfilling)
H2O [inside] + ATP [inside] + Gentamicin C2 [inside] => ADP [inside] + Phosphate [inside] + H+ [inside] + Gentamicin C2 [outside] (rxn18827; gapfilling)
H2O [inside] + ATP [inside] + gentamicin C2a [inside] => ADP [inside] + Phosphate [inside] + H+ [inside] + gentamicin C2a [outside] (rxn18828; gapfilling)
H2O [inside] + ATP [inside] + Gentamicin C1 [inside] => ADP [inside] + Phosphate [inside] + H+ [inside] + Gentamicin C1 [outside] (rxn18829; gapfilling)
H2O [inside] + ATP [inside] + Gentamicin X2 [inside] => ADP [inside] + Phosphate [inside] + H+ [inside] + Gentamicin X2 [outside] (rxn18830; gapfilling)
H2O [inside] + ATP [inside] + JI-20A [inside] => ADP [inside] + Phosphate [inside] + H+ [inside] + JI-20A [outside] (rxn18831; gapfilling)
H2O [inside] + ATP [inside] + Gentamicin C1a [inside] => ADP [inside] + Phosphate [inside] + H+ [inside] + Gentamicin C1a [outside] (rxn18832; gapfilling)
H2O [inside] + ATP [inside] + gentamicin B [inside] => ADP [inside] + Phosphate [inside] + H+ [inside] + gentamicin B [outside] (rxn18833; gapfilling)
H2O [inside] + ATP [inside] + gentamicin B1 [inside] => ADP [inside] + Phosphate [inside] + H+ [inside] + gentamicin B1 [outside] (rxn18834; gapfilling)
H2O [inside] + ATP [inside] + Fortimicin KL1 [inside] => ADP [inside] + Phosphate [inside] + H+ [inside] + Fortimicin KL1 [outside] (rxn18835; gapfilling)
H2O [inside] + ATP [inside] + Toyomycin [inside] => ADP [inside] + Phosphate [inside] + H+ [inside] + Toyomycin [outside] (rxn18844; gapfilling)
H2O [inside] + ATP [inside] + olivomycin A [inside] => ADP [inside] + Phosphate [inside] + H+ [inside] + olivomycin A [outside] (rxn18845; gapfilling)
H2O [inside] + ATP [inside] + durhamycin A [inside] => ADP [inside] + Phosphate [inside] + H+ [inside] + durhamycin A [outside] (rxn18846; gapfilling)
H2O [inside] + ATP [inside] + 4,5-Methylenedioxy-6-hydroxyaurone [inside] => ADP [inside] + Phosphate [inside] + H+ [inside] + 4,5-Methylenedioxy-6-hydroxyaurone [outside] (rxn18854; gapfilling)
H2O [inside] + ATP [inside] + Streptothricin F [inside] => ADP [inside] + Phosphate [inside] + H+ [inside] + Streptothricin F [outside] (rxn18855; gapfilling)
H2O [inside] + ATP [inside] + Cephamycin C [inside] => ADP [inside] + Phosphate [inside] + H+ [inside] + Cephamycin C [outside] (rxn18857; gapfilling)
H2O [inside] + ATP [inside] + Methicillin [inside] => ADP [inside] + Phosphate [inside] + H+ [inside] + Methicillin [outside] (rxn18858; gapfilling)
H2O [inside] + ATP [inside] + Cefalexin [inside] => ADP [inside] + Phosphate [inside] + H+ [inside] + Cefalexin [outside] (rxn18859; gapfilling)
H2O [inside] + ATP [inside] + Cefaloridine [inside] => ADP [inside] + Phosphate [inside] + H+ [inside] + Cefaloridine [outside] (rxn18860; gapfilling)
H2O [inside] + ATP [inside] + Cefalotin [inside] => ADP [inside] + Phosphate [inside] + H+ [inside] + Cefalotin [outside] (rxn18861; gapfilling)
H2O [inside] + ATP [inside] + cephalosporin 87/312 [inside] => ADP [inside] + Phosphate [inside] + H+ [inside] + cephalosporin 87/312 [outside] (rxn18862; gapfilling)
H2O [inside] + ATP [inside] + Imipenem [inside] => ADP [inside] + Phosphate [inside] + H+ [inside] + Imipenem [outside] (rxn18863; gapfilling)
H2O [inside] + ATP [inside] + (7R)-3-((E)-2,4-Dinitrostyryl)-7-(2-thienylacetamido)-3-cephem-4-carboxylic acid [inside] => ADP [inside] + Phosphate [inside] + H+ [inside] + (7R)-3-((E)-2,4-Dinitrostyryl)-7-(2-thienylacetamido)-3-cephem-4-carboxylic acid [outside] (rxn18864; gapfilling)
H2O [inside] + ATP [inside] + Clavulanate [inside] => ADP [inside] + Phosphate [inside] + H+ [inside] + Clavulanate [outside] (rxn18865; gapfilling)
H2O [inside] + ATP [inside] + 1-Carbapen-2-em-3-carboxylic acid [inside] => ADP [inside] + Phosphate [inside] + H+ [inside] + 1-Carbapen-2-em-3-carboxylic acid [outside] (rxn18866; gapfilling)